Heterotrimeric GPCR signaling pathway (through G alpha q, PLC beta and ERK cascade) ( GPCR signaling (G alpha q) ) (part 9 of 14)
Source: INOH, through Pathway Commons. Organism: Homo sapiens.
These relations were computed from reaction records, so a cited paper may support only one of the underlying steps. Where INOH names a whole class, such as kinases, every member is listed, tested or not.

Network:
- Found in complexes with one another: FZD5, IL12B [PMID 14734786].
- Found in complexes with one another: FZD5, IL13 [PMID 14734786].
- Found in complexes with one another: FZD5, IL15 [PMID 14734786].
- Found in complexes with one another: FZD5, IL16 [PMID 14734786].
- Found in complexes with one another: FZD5, IL17A [PMID 14734786].
- Found in complexes with one another: FZD5, IL18 [PMID 14734786].
- Found in complexes with one another: FZD5, IL1A [PMID 14734786].
- Found in complexes with one another: FZD5, IL1B [PMID 14734786].
- Found in complexes with one another: FZD5, IL3 [PMID 14734786].
- Found in complexes with one another: FZD5, IL4 [PMID 14734786].
- Found in complexes with one another: FZD5, IL5 [PMID 14734786].
- Found in complexes with one another: FZD5, IL6 [PMID 14734786].
- Found in complexes with one another: FZD5, IL7 [PMID 14734786].
- Found in complexes with one another: FZD5, IL9 [PMID 14734786].
- Found in complexes with one another: FZD5, INHA [PMID 14734786].
- Found in complexes with one another: FZD5, INHBA [PMID 14734786].
- Found in complexes with one another: FZD5, INHBB [PMID 14734786].
- Found in complexes with one another: FZD5, INHBC [PMID 14734786].
- Found in complexes with one another: FZD5, INHBE [PMID 14734786].
- Found in complexes with one another: FZD5, INS [PMID 14734786].
- Found in complexes with one another: FZD5, JAG1 [PMID 14734786].
- Found in complexes with one another: FZD5, JAG2 [PMID 14734786].
- Found in complexes with one another: FZD5, KITLG [PMID 14734786].
- Found in complexes with one another: FZD5, KNG1 [PMID 14734786].
- Found in complexes with one another: FZD5, LEP [PMID 14734786].
- Found in complexes with one another: FZD5, LHB [PMID 14734786].
- Found in complexes with one another: FZD5, LIF [PMID 14734786].
- Found in complexes with one another: FZD5, LTA [PMID 14734786].
- Found in complexes with one another: FZD5, MLN [PMID 14734786].
- Found in complexes with one another: FZD5, MSTN [PMID 14734786].
- Found in complexes with one another: FZD5, NDP [PMID 14734786].
- Found in complexes with one another: FZD5, NGF [PMID 14734786].
- Found in complexes with one another: FZD5, NODAL [PMID 14734786].
- Found in complexes with one another: FZD5, NPPA [PMID 14734786].
- Found in complexes with one another: FZD5, NPY [PMID 14734786].
- Found in complexes with one another: FZD5, NRG1 [PMID 14734786].
- Found in complexes with one another: FZD5, NRG2 [PMID 14734786].
- Found in complexes with one another: FZD5, NRG3 [PMID 14734786].
- Found in complexes with one another: FZD5, NRG4 [PMID 14734786].
- Found in complexes with one another: FZD5, NTF3 [PMID 14734786].
- Found in complexes with one another: FZD5, NTF4 [PMID 14734786].
- Found in complexes with one another: FZD5, OXT [PMID 14734786].
- Found in complexes with one another: FZD5, PDGFA [PMID 14734786].
- Found in complexes with one another: FZD5, PDGFB [PMID 14734786].
- Found in complexes with one another: FZD5, POMC [PMID 14734786].
- Found in complexes with one another: FZD5, PPY [PMID 14734786].
- Found in complexes with one another: FZD5, PRL [PMID 14734786].
- Found in complexes with one another: FZD5, PRLH [PMID 14734786].
- Found in complexes with one another: FZD5, PYY [PMID 14734786].
- Found in complexes with one another: FZD5, SCT [PMID 14734786].
- Found in complexes with one another: FZD5, SHH [PMID 14734786].
- Found in complexes with one another: FZD5, SST [PMID 14734786].
- Found in complexes with one another: FZD5, TAC1 [PMID 14734786].
- Found in complexes with one another: FZD5, TAC3 [PMID 14734786].
- Found in complexes with one another: FZD5, TGFA [PMID 14734786].
- Found in complexes with one another: FZD5, TGFB1 [PMID 14734786].
- Found in complexes with one another: FZD5, TGFB2 [PMID 14734786].
- Found in complexes with one another: FZD5, TGFB3 [PMID 14734786].
- Found in complexes with one another: FZD5, THPO [PMID 14734786].
- Found in complexes with one another: FZD5, TNF [PMID 14734786].
- Found in complexes with one another: FZD5, TNFSF10 [PMID 14734786].
- Found in complexes with one another: FZD5, TRH [PMID 14734786].
- Found in complexes with one another: FZD5, TSHB [PMID 14734786].
- Found in complexes with one another: FZD5, TXLNA [PMID 14734786].
- Found in complexes with one another: FZD5, VEGFA [PMID 14734786].
- Found in complexes with one another: FZD5, VEGFB [PMID 14734786].
- Found in complexes with one another: FZD5, VEGFC [PMID 14734786].
- Found in complexes with one another: FZD5, VEGFD [PMID 14734786].
- Found in complexes with one another: FZD5, VIP [PMID 14734786].
- Found in complexes with one another: FZD5, WNT1 [PMID 14734786].
- Found in complexes with one another: FZD5, WNT10A [PMID 14734786].
- Found in complexes with one another: FZD5, WNT10B [PMID 14734786].
- Found in complexes with one another: FZD5, WNT11 [PMID 14734786].
- Found in complexes with one another: FZD5, WNT16 [PMID 14734786].
- Found in complexes with one another: FZD5, WNT2 [PMID 14734786].
- Found in complexes with one another: FZD5, WNT2B [PMID 14734786].
- Found in complexes with one another: FZD5, WNT3 [PMID 14734786].
- Found in complexes with one another: FZD5, WNT3A [PMID 14734786].
- Found in complexes with one another: FZD5, WNT4 [PMID 14734786].
- Found in complexes with one another: FZD5, WNT5A [PMID 14734786].
- Found in complexes with one another: FZD5, WNT5B [PMID 14734786].
- Found in complexes with one another: FZD5, WNT6 [PMID 14734786].
- Found in complexes with one another: FZD5, WNT7A [PMID 14734786].
- Found in complexes with one another: FZD5, WNT7B [PMID 14734786].
- Found in complexes with one another: FZD5, WNT8A [PMID 14734786].
- Found in complexes with one another: FZD5, WNT8B [PMID 14734786].
- Found in complexes with one another: FZD5, WNT9A [PMID 14734786].
- Found in complexes with one another: FZD5, WNT9B [PMID 14734786].
- Found in complexes with one another: FZD6, GNAQ, GNB3, GNGT2 [PMID 14734786].
- Found in complexes with one another: FZD6, GNB5 [PMID 14734786].
- Found in complexes with one another: AGT, FZD6 [PMID 14734786].
- Found in complexes with one another: AREG, FZD6 [PMID 14734786].
- Found in complexes with one another: AVP, FZD6 [PMID 14734786].
- Found in complexes with one another: BDNF, FZD6 [PMID 14734786].
- Found in complexes with one another: BMP10, FZD6 [PMID 14734786].
- Found in complexes with one another: BMP15, FZD6 [PMID 14734786].
- Found in complexes with one another: BMP2, FZD6 [PMID 14734786].
- Found in complexes with one another: BMP3, FZD6 [PMID 14734786].
- Found in complexes with one another: BMP4, FZD6 [PMID 14734786].
- Found in complexes with one another: BMP5, FZD6 [PMID 14734786].
- Found in complexes with one another: BMP6, FZD6 [PMID 14734786].
- Found in complexes with one another: BMP7, FZD6 [PMID 14734786].
- Found in complexes with one another: BMP8B, FZD6 [PMID 14734786].
- Found in complexes with one another: BTC, FZD6 [PMID 14734786].
- Found in complexes with one another: CALCA, FZD6 [PMID 14734786].
- Found in complexes with one another: CALCB, FZD6 [PMID 14734786].
- Found in complexes with one another: CCK, FZD6 [PMID 14734786].
- Found in complexes with one another: CD40LG, FZD6 [PMID 14734786].
- Found in complexes with one another: CD80, FZD6 [PMID 14734786].
- Found in complexes with one another: CD86, FZD6 [PMID 14734786].
- Found in complexes with one another: CGA, FZD6 [PMID 14734786].
- Found in complexes with one another: CRH, FZD6 [PMID 14734786].
- Found in complexes with one another: CSF2, FZD6 [PMID 14734786].
- Found in complexes with one another: CSF3, FZD6 [PMID 14734786].
- Found in complexes with one another: CXCL8, FZD6 [PMID 14734786].
- Found in complexes with one another: DBI, FZD6 [PMID 14734786].
- Found in complexes with one another: DHH, FZD6 [PMID 14734786].
- Found in complexes with one another: DLL1, FZD6 [PMID 14734786].
- Found in complexes with one another: DLL3, FZD6 [PMID 14734786].
- Found in complexes with one another: DLL4, FZD6 [PMID 14734786].
- Found in complexes with one another: EDN1, FZD6 [PMID 14734786].
- Found in complexes with one another: EDN2, FZD6 [PMID 14734786].
- Found in complexes with one another: EDN3, FZD6 [PMID 14734786].
- Found in complexes with one another: EGF, FZD6 [PMID 14734786].
- Found in complexes with one another: EPO, FZD6 [PMID 14734786].
- Found in complexes with one another: EREG, FZD6 [PMID 14734786].
- Found in complexes with one another: FASLG, FZD6 [PMID 14734786].
- Found in complexes with one another: FGF1, FZD6 [PMID 14734786].
- Found in complexes with one another: FGF10, FZD6 [PMID 14734786].
- Found in complexes with one another: FGF11, FZD6 [PMID 14734786].
- Found in complexes with one another: FGF13, FZD6 [PMID 14734786].
- Found in complexes with one another: FGF14, FZD6 [PMID 14734786].
- Found in complexes with one another: FGF16, FZD6 [PMID 14734786].
- Found in complexes with one another: FGF17, FZD6 [PMID 14734786].
- Found in complexes with one another: FGF18, FZD6 [PMID 14734786].
- Found in complexes with one another: FGF19, FZD6 [PMID 14734786].
- Found in complexes with one another: FGF2, FZD6 [PMID 14734786].
- Found in complexes with one another: FGF20, FZD6 [PMID 14734786].
- Found in complexes with one another: FGF21, FZD6 [PMID 14734786].
- Found in complexes with one another: FGF22, FZD6 [PMID 14734786].
- Found in complexes with one another: FGF23, FZD6 [PMID 14734786].
- Found in complexes with one another: FGF3, FZD6 [PMID 14734786].
- Found in complexes with one another: FGF4, FZD6 [PMID 14734786].
- Found in complexes with one another: FGF5, FZD6 [PMID 14734786].
- Found in complexes with one another: FGF6, FZD6 [PMID 14734786].
- Found in complexes with one another: FGF7, FZD6 [PMID 14734786].
- Found in complexes with one another: FGF8, FZD6 [PMID 14734786].
- Found in complexes with one another: FGF9, FZD6 [PMID 14734786].
- Found in complexes with one another: FSHB, FZD6 [PMID 14734786].
- Found in complexes with one another: FZD6, GAL [PMID 14734786].
- Found in complexes with one another: FZD6, GAST [PMID 14734786].
- Found in complexes with one another: FZD6, GCG [PMID 14734786].
- Found in complexes with one another: FZD6, GDF10 [PMID 14734786].
- Found in complexes with one another: FZD6, GDF11 [PMID 14734786].
- Found in complexes with one another: FZD6, GDF2 [PMID 14734786].
- Found in complexes with one another: FZD6, GDF3 [PMID 14734786].
- Found in complexes with one another: FZD6, GDF5 [PMID 14734786].
- Found in complexes with one another: FZD6, GDF6 [PMID 14734786].
- Found in complexes with one another: FZD6, GDF7 [PMID 14734786].
- Found in complexes with one another: FZD6, GDF9 [PMID 14734786].
- Found in complexes with one another: FZD6, GDNF [PMID 14734786].
- Found in complexes with one another: FZD6, GH1 [PMID 14734786].
- Found in complexes with one another: FZD6, GHRH [PMID 14734786].
- Found in complexes with one another: FZD6, GIP [PMID 14734786].
- Found in complexes with one another: FZD6, GNRH1 [PMID 14734786].
- Found in complexes with one another: FZD6, GRP [PMID 14734786].
- Found in complexes with one another: FZD6, HBEGF [PMID 14734786].
- Found in complexes with one another: FZD6, HGF [PMID 14734786].
- Found in complexes with one another: FZD6, IFNA1 [PMID 14734786].
- Found in complexes with one another: FZD6, IFNA10 [PMID 14734786].
- Found in complexes with one another: FZD6, IFNA13 [PMID 14734786].
- Found in complexes with one another: FZD6, IFNA14 [PMID 14734786].
- Found in complexes with one another: FZD6, IFNA16 [PMID 14734786].
- Found in complexes with one another: FZD6, IFNA17 [PMID 14734786].
- Found in complexes with one another: FZD6, IFNA2 [PMID 14734786].
- Found in complexes with one another: FZD6, IFNA21 [PMID 14734786].
- Found in complexes with one another: FZD6, IFNA4 [PMID 14734786].
- Found in complexes with one another: FZD6, IFNA5 [PMID 14734786].
- Found in complexes with one another: FZD6, IFNA6 [PMID 14734786].
- Found in complexes with one another: FZD6, IFNA7 [PMID 14734786].
- Found in complexes with one another: FZD6, IFNA8 [PMID 14734786].
- Found in complexes with one another: FZD6, IFNB1 [PMID 14734786].
- Found in complexes with one another: FZD6, IFNG [PMID 14734786].
- Found in complexes with one another: FZD6, IFNW1 [PMID 14734786].
- Found in complexes with one another: FZD6, IGF1 [PMID 14734786].
- Found in complexes with one another: FZD6, IGF2 [PMID 14734786].
- Found in complexes with one another: FZD6, IHH [PMID 14734786].
- Found in complexes with one another: FZD6, IL10 [PMID 14734786].
- Found in complexes with one another: FZD6, IL11 [PMID 14734786].
- Found in complexes with one another: FZD6, IL12A [PMID 14734786].
- Found in complexes with one another: FZD6, IL12B [PMID 14734786].
- Found in complexes with one another: FZD6, IL13 [PMID 14734786].
- Found in complexes with one another: FZD6, IL15 [PMID 14734786].
- Found in complexes with one another: FZD6, IL16 [PMID 14734786].
- Found in complexes with one another: FZD6, IL17A [PMID 14734786].
- Found in complexes with one another: FZD6, IL18 [PMID 14734786].
- Found in complexes with one another: FZD6, IL1A [PMID 14734786].
- Found in complexes with one another: FZD6, IL1B [PMID 14734786].
- Found in complexes with one another: FZD6, IL3 [PMID 14734786].
- Found in complexes with one another: FZD6, IL4 [PMID 14734786].
- Found in complexes with one another: FZD6, IL5 [PMID 14734786].
- Found in complexes with one another: FZD6, IL6 [PMID 14734786].
- Found in complexes with one another: FZD6, IL7 [PMID 14734786].
- Found in complexes with one another: FZD6, IL9 [PMID 14734786].
- Found in complexes with one another: FZD6, INHA [PMID 14734786].
- Found in complexes with one another: FZD6, INHBA [PMID 14734786].
- Found in complexes with one another: FZD6, INHBB [PMID 14734786].
- Found in complexes with one another: FZD6, INHBC [PMID 14734786].
- Found in complexes with one another: FZD6, INHBE [PMID 14734786].
- Found in complexes with one another: FZD6, INS [PMID 14734786].
- Found in complexes with one another: FZD6, JAG1 [PMID 14734786].
- Found in complexes with one another: FZD6, JAG2 [PMID 14734786].
- Found in complexes with one another: FZD6, KITLG [PMID 14734786].
- Found in complexes with one another: FZD6, KNG1 [PMID 14734786].
- Found in complexes with one another: FZD6, LEP [PMID 14734786].
- Found in complexes with one another: FZD6, LHB [PMID 14734786].
- Found in complexes with one another: FZD6, LIF [PMID 14734786].
- Found in complexes with one another: FZD6, LTA [PMID 14734786].
- Found in complexes with one another: FZD6, MLN [PMID 14734786].
- Found in complexes with one another: FZD6, MSTN [PMID 14734786].
- Found in complexes with one another: FZD6, NDP [PMID 14734786].
- Found in complexes with one another: FZD6, NGF [PMID 14734786].
- Found in complexes with one another: FZD6, NODAL [PMID 14734786].
- Found in complexes with one another: FZD6, NPPA [PMID 14734786].
- Found in complexes with one another: FZD6, NPY [PMID 14734786].
- Found in complexes with one another: FZD6, NRG1 [PMID 14734786].
- Found in complexes with one another: FZD6, NRG2 [PMID 14734786].
- Found in complexes with one another: FZD6, NRG3 [PMID 14734786].
- Found in complexes with one another: FZD6, NRG4 [PMID 14734786].
- Found in complexes with one another: FZD6, NTF3 [PMID 14734786].
- Found in complexes with one another: FZD6, NTF4 [PMID 14734786].
- Found in complexes with one another: FZD6, OXT [PMID 14734786].
- Found in complexes with one another: FZD6, PDGFA [PMID 14734786].
- Found in complexes with one another: FZD6, PDGFB [PMID 14734786].
- Found in complexes with one another: FZD6, POMC [PMID 14734786].
- Found in complexes with one another: FZD6, PPY [PMID 14734786].
- Found in complexes with one another: FZD6, PRL [PMID 14734786].
- Found in complexes with one another: FZD6, PRLH [PMID 14734786].
- Found in complexes with one another: FZD6, PYY [PMID 14734786].
- Found in complexes with one another: FZD6, SCT [PMID 14734786].
- Found in complexes with one another: FZD6, SHH [PMID 14734786].
- Found in complexes with one another: FZD6, SST [PMID 14734786].
- Found in complexes with one another: FZD6, TAC1 [PMID 14734786].
- Found in complexes with one another: FZD6, TAC3 [PMID 14734786].
- Found in complexes with one another: FZD6, TGFA [PMID 14734786].
- Found in complexes with one another: FZD6, TGFB1 [PMID 14734786].
- Found in complexes with one another: FZD6, TGFB2 [PMID 14734786].
- Found in complexes with one another: FZD6, TGFB3 [PMID 14734786].
- Found in complexes with one another: FZD6, THPO [PMID 14734786].
- Found in complexes with one another: FZD6, TNF [PMID 14734786].
- Found in complexes with one another: FZD6, TNFSF10 [PMID 14734786].
- Found in complexes with one another: FZD6, TRH [PMID 14734786].
- Found in complexes with one another: FZD6, TSHB [PMID 14734786].
- Found in complexes with one another: FZD6, TXLNA [PMID 14734786].
- Found in complexes with one another: FZD6, VEGFA [PMID 14734786].
- Found in complexes with one another: FZD6, VEGFB [PMID 14734786].
- Found in complexes with one another: FZD6, VEGFC [PMID 14734786].
- Found in complexes with one another: FZD6, VEGFD [PMID 14734786].
- Found in complexes with one another: FZD6, VIP [PMID 14734786].
- Found in complexes with one another: FZD6, WNT1 [PMID 14734786].
- Found in complexes with one another: FZD6, WNT10A [PMID 14734786].
- Found in complexes with one another: FZD6, WNT10B [PMID 14734786].
- Found in complexes with one another: FZD6, WNT11 [PMID 14734786].
- Found in complexes with one another: FZD6, WNT16 [PMID 14734786].
- Found in complexes with one another: FZD6, WNT2 [PMID 14734786].
- Found in complexes with one another: FZD6, WNT2B [PMID 14734786].
- Found in complexes with one another: FZD6, WNT3 [PMID 14734786].
- Found in complexes with one another: FZD6, WNT3A [PMID 14734786].
- Found in complexes with one another: FZD6, WNT4 [PMID 14734786].
- Found in complexes with one another: FZD6, WNT5A [PMID 14734786].
- Found in complexes with one another: FZD6, WNT5B [PMID 14734786].
- Found in complexes with one another: FZD6, WNT6 [PMID 14734786].
- Found in complexes with one another: FZD6, WNT7A [PMID 14734786].
- Found in complexes with one another: FZD6, WNT7B [PMID 14734786].
- Found in complexes with one another: FZD6, WNT8A [PMID 14734786].
- Found in complexes with one another: FZD6, WNT8B [PMID 14734786].
- Found in complexes with one another: FZD6, WNT9A [PMID 14734786].
- Found in complexes with one another: FZD6, WNT9B [PMID 14734786].
- Found in complexes with one another: FZD7, GNAQ, GNB3, GNGT2 [PMID 14734786].
- Found in complexes with one another: FZD7, GNB5 [PMID 14734786].
- Found in complexes with one another: AGT, FZD7 [PMID 14734786].
- Found in complexes with one another: AREG, FZD7 [PMID 14734786].
- Found in complexes with one another: AVP, FZD7 [PMID 14734786].
- Found in complexes with one another: BDNF, FZD7 [PMID 14734786].
- Found in complexes with one another: BMP10, FZD7 [PMID 14734786].
- Found in complexes with one another: BMP15, FZD7 [PMID 14734786].
- Found in complexes with one another: BMP2, FZD7 [PMID 14734786].
- Found in complexes with one another: BMP3, FZD7 [PMID 14734786].
- Found in complexes with one another: BMP4, FZD7 [PMID 14734786].
- Found in complexes with one another: BMP5, FZD7 [PMID 14734786].
- Found in complexes with one another: BMP6, FZD7 [PMID 14734786].
- Found in complexes with one another: BMP7, FZD7 [PMID 14734786].
- Found in complexes with one another: BMP8B, FZD7 [PMID 14734786].
- Found in complexes with one another: BTC, FZD7 [PMID 14734786].
- Found in complexes with one another: CALCA, FZD7 [PMID 14734786].
- Found in complexes with one another: CALCB, FZD7 [PMID 14734786].
- Found in complexes with one another: CCK, FZD7 [PMID 14734786].
- Found in complexes with one another: CD40LG, FZD7 [PMID 14734786].
- Found in complexes with one another: CD80, FZD7 [PMID 14734786].
- Found in complexes with one another: CD86, FZD7 [PMID 14734786].
- Found in complexes with one another: CGA, FZD7 [PMID 14734786].
- Found in complexes with one another: CRH, FZD7 [PMID 14734786].
- Found in complexes with one another: CSF2, FZD7 [PMID 14734786].
- Found in complexes with one another: CSF3, FZD7 [PMID 14734786].
- Found in complexes with one another: CXCL8, FZD7 [PMID 14734786].
- Found in complexes with one another: DBI, FZD7 [PMID 14734786].
- Found in complexes with one another: DHH, FZD7 [PMID 14734786].
- Found in complexes with one another: DLL1, FZD7 [PMID 14734786].
- Found in complexes with one another: DLL3, FZD7 [PMID 14734786].
- Found in complexes with one another: DLL4, FZD7 [PMID 14734786].
- Found in complexes with one another: EDN1, FZD7 [PMID 14734786].
- Found in complexes with one another: EDN2, FZD7 [PMID 14734786].
- Found in complexes with one another: EDN3, FZD7 [PMID 14734786].
- Found in complexes with one another: EGF, FZD7 [PMID 14734786].
- Found in complexes with one another: EPO, FZD7 [PMID 14734786].
- Found in complexes with one another: EREG, FZD7 [PMID 14734786].
- Found in complexes with one another: FASLG, FZD7 [PMID 14734786].
- Found in complexes with one another: FGF1, FZD7 [PMID 14734786].
- Found in complexes with one another: FGF10, FZD7 [PMID 14734786].
- Found in complexes with one another: FGF11, FZD7 [PMID 14734786].
- Found in complexes with one another: FGF13, FZD7 [PMID 14734786].
- Found in complexes with one another: FGF14, FZD7 [PMID 14734786].
- Found in complexes with one another: FGF16, FZD7 [PMID 14734786].
- Found in complexes with one another: FGF17, FZD7 [PMID 14734786].
- Found in complexes with one another: FGF18, FZD7 [PMID 14734786].
- Found in complexes with one another: FGF19, FZD7 [PMID 14734786].
- Found in complexes with one another: FGF2, FZD7 [PMID 14734786].
- Found in complexes with one another: FGF20, FZD7 [PMID 14734786].
- Found in complexes with one another: FGF21, FZD7 [PMID 14734786].
- Found in complexes with one another: FGF22, FZD7 [PMID 14734786].
- Found in complexes with one another: FGF23, FZD7 [PMID 14734786].
- Found in complexes with one another: FGF3, FZD7 [PMID 14734786].
- Found in complexes with one another: FGF4, FZD7 [PMID 14734786].
- Found in complexes with one another: FGF5, FZD7 [PMID 14734786].
- Found in complexes with one another: FGF6, FZD7 [PMID 14734786].
- Found in complexes with one another: FGF7, FZD7 [PMID 14734786].
- Found in complexes with one another: FGF8, FZD7 [PMID 14734786].
- Found in complexes with one another: FGF9, FZD7 [PMID 14734786].
- Found in complexes with one another: FSHB, FZD7 [PMID 14734786].
- Found in complexes with one another: FZD7, GAL [PMID 14734786].
- Found in complexes with one another: FZD7, GAST [PMID 14734786].
- Found in complexes with one another: FZD7, GCG [PMID 14734786].
- Found in complexes with one another: FZD7, GDF10 [PMID 14734786].
- Found in complexes with one another: FZD7, GDF11 [PMID 14734786].
- Found in complexes with one another: FZD7, GDF2 [PMID 14734786].
- Found in complexes with one another: FZD7, GDF3 [PMID 14734786].
- Found in complexes with one another: FZD7, GDF5 [PMID 14734786].
- Found in complexes with one another: FZD7, GDF6 [PMID 14734786].
- Found in complexes with one another: FZD7, GDF7 [PMID 14734786].
- Found in complexes with one another: FZD7, GDF9 [PMID 14734786].
- Found in complexes with one another: FZD7, GDNF [PMID 14734786].
- Found in complexes with one another: FZD7, GH1 [PMID 14734786].
- Found in complexes with one another: FZD7, GHRH [PMID 14734786].
- Found in complexes with one another: FZD7, GIP [PMID 14734786].
- Found in complexes with one another: FZD7, GNRH1 [PMID 14734786].
- Found in complexes with one another: FZD7, GRP [PMID 14734786].
- Found in complexes with one another: FZD7, HBEGF [PMID 14734786].
- Found in complexes with one another: FZD7, HGF [PMID 14734786].
- Found in complexes with one another: FZD7, IFNA1 [PMID 14734786].
- Found in complexes with one another: FZD7, IFNA10 [PMID 14734786].
- Found in complexes with one another: FZD7, IFNA13 [PMID 14734786].
- Found in complexes with one another: FZD7, IFNA14 [PMID 14734786].
- Found in complexes with one another: FZD7, IFNA16 [PMID 14734786].
- Found in complexes with one another: FZD7, IFNA17 [PMID 14734786].
- Found in complexes with one another: FZD7, IFNA2 [PMID 14734786].
- Found in complexes with one another: FZD7, IFNA21 [PMID 14734786].
- Found in complexes with one another: FZD7, IFNA4 [PMID 14734786].
- Found in complexes with one another: FZD7, IFNA5 [PMID 14734786].
- Found in complexes with one another: FZD7, IFNA6 [PMID 14734786].
- Found in complexes with one another: FZD7, IFNA7 [PMID 14734786].
- Found in complexes with one another: FZD7, IFNA8 [PMID 14734786].
- Found in complexes with one another: FZD7, IFNB1 [PMID 14734786].
- Found in complexes with one another: FZD7, IFNG [PMID 14734786].
- Found in complexes with one another: FZD7, IFNW1 [PMID 14734786].
- Found in complexes with one another: FZD7, IGF1 [PMID 14734786].
- Found in complexes with one another: FZD7, IGF2 [PMID 14734786].
- Found in complexes with one another: FZD7, IHH [PMID 14734786].
- Found in complexes with one another: FZD7, IL10 [PMID 14734786].
- Found in complexes with one another: FZD7, IL11 [PMID 14734786].
- Found in complexes with one another: FZD7, IL12A [PMID 14734786].
- Found in complexes with one another: FZD7, IL12B [PMID 14734786].
- Found in complexes with one another: FZD7, IL13 [PMID 14734786].
- Found in complexes with one another: FZD7, IL15 [PMID 14734786].
- Found in complexes with one another: FZD7, IL16 [PMID 14734786].
- Found in complexes with one another: FZD7, IL17A [PMID 14734786].
- Found in complexes with one another: FZD7, IL18 [PMID 14734786].
- Found in complexes with one another: FZD7, IL1A [PMID 14734786].
- Found in complexes with one another: FZD7, IL1B [PMID 14734786].
- Found in complexes with one another: FZD7, IL3 [PMID 14734786].
- Found in complexes with one another: FZD7, IL4 [PMID 14734786].
- Found in complexes with one another: FZD7, IL5 [PMID 14734786].
- Found in complexes with one another: FZD7, IL6 [PMID 14734786].
- Found in complexes with one another: FZD7, IL7 [PMID 14734786].
- Found in complexes with one another: FZD7, IL9 [PMID 14734786].
- Found in complexes with one another: FZD7, INHA [PMID 14734786].
- Found in complexes with one another: FZD7, INHBA [PMID 14734786].
- Found in complexes with one another: FZD7, INHBB [PMID 14734786].
- Found in complexes with one another: FZD7, INHBC [PMID 14734786].
- Found in complexes with one another: FZD7, INHBE [PMID 14734786].
- Found in complexes with one another: FZD7, INS [PMID 14734786].
- Found in complexes with one another: FZD7, JAG1 [PMID 14734786].
- Found in complexes with one another: FZD7, JAG2 [PMID 14734786].
- Found in complexes with one another: FZD7, KITLG [PMID 14734786].
- Found in complexes with one another: FZD7, KNG1 [PMID 14734786].
- Found in complexes with one another: FZD7, LEP [PMID 14734786].
- Found in complexes with one another: FZD7, LHB [PMID 14734786].
- Found in complexes with one another: FZD7, LIF [PMID 14734786].
- Found in complexes with one another: FZD7, LTA [PMID 14734786].
- Found in complexes with one another: FZD7, MLN [PMID 14734786].
- Found in complexes with one another: FZD7, MSTN [PMID 14734786].
- Found in complexes with one another: FZD7, NDP [PMID 14734786].
- Found in complexes with one another: FZD7, NGF [PMID 14734786].
- Found in complexes with one another: FZD7, NODAL [PMID 14734786].
- Found in complexes with one another: FZD7, NPPA [PMID 14734786].
- Found in complexes with one another: FZD7, NPY [PMID 14734786].
- Found in complexes with one another: FZD7, NRG1 [PMID 14734786].
- Found in complexes with one another: FZD7, NRG2 [PMID 14734786].
- Found in complexes with one another: FZD7, NRG3 [PMID 14734786].
- Found in complexes with one another: FZD7, NRG4 [PMID 14734786].
- Found in complexes with one another: FZD7, NTF3 [PMID 14734786].
- Found in complexes with one another: FZD7, NTF4 [PMID 14734786].
- Found in complexes with one another: FZD7, OXT [PMID 14734786].
- Found in complexes with one another: FZD7, PDGFA [PMID 14734786].
- Found in complexes with one another: FZD7, PDGFB [PMID 14734786].
- Found in complexes with one another: FZD7, POMC [PMID 14734786].
- Found in complexes with one another: FZD7, PPY [PMID 14734786].
- Found in complexes with one another: FZD7, PRL [PMID 14734786].
- Found in complexes with one another: FZD7, PRLH [PMID 14734786].